CellML model, repository rhjohnstone/PyAP: Model Status

Publication: PMID 22198175

This CellML version of the model has been checked in COR and Chaste. The (removable) singularities that I've (RJ) found have been linearised in a hope to remove some numerical errors.
ABSTRACT: Cell lines expressing ion channels (IC) and the advent of plate-based electrophysiology device have enabled a molecular understanding of the action potential (AP) as a means of early QT assessment. We sought to develop an in silico AP (isAP) model that provides an assessment of the effect of a compound on the myocyte AP duration (APD) using concentration-effect curve data from a panel of five ICs (hNav1.5, hCav1.2, hKv4.3/hKChIP2.2, hKv7.1/hminK, hKv11.1). A test set of 53 compounds was selected to cover a range of selective and mixed IC modulators that were tested for their effects on optically measured APD. A threshold of >10% change in APD at 90% repolarization (APD90) was used to signify an effect at the top test concentration. To capture the variations observed in left ventricular midmyocardial myocyte APD data from 19 different dogs, the isAP model was calibrated to produce an ensemble of 19 model variants that could capture the shape and form of the APs and also quantitatively replicate dofetilide- and diltiazem-induced APD90 changes. Provided with IC panel data only, the isAP model was then used, blinded, to predict APD90 changes greater than 10%. At a simulated concentration of 30 μM and based on a criterion that six of the variants had to agree, isAP prediction was scored as showing greater than 80% predictivity of compound activity. Thus, early in drug discovery, the isAP model allows integrating separate IC data and is amenable to the throughput required for use as a virtual screen.
The original paper reference is cited below:
An in silico canine cardiac midmyocardial action potential duration model as a tool for early drug safety assessment, M. R. Davies, H. B. Mistry, L. Hussein, C. E. Pollard, J.-P. Valentin, J. Swinton, and N. Abi-Gerges, 2012, Am J Physiol Heart Circ Physiol, 302:H1466-H1480. PubMed ID: 22198175, doi:10.1152/ajpheart.00808.2011

Component Environment
  values: F = 96485 C per mole, K_o = 4 mM, Ca_o = 1.8 mM, Na_o = 150 mM, Cl_o = 154.6 mM, FonRT = 0.0374359 per mV
Component cell
  values: V = -93.2933 mV, l = 0.01 cm, a = 0.0011 cm, stim_offset = 0 ms, stim_period = 1000 ms, stim_duration = 1 ms, stim_amplitude = -80 uA per uF
  vcell = 1000 * pi * a * a * l
  ageo = 2 * pi * a * a + 2 * pi * a * l
  Acap = ageo * 2
  vmyo = vcell * 0.68
  vmito = vcell * 0.26
  vsr = vcell * 0.06
  vnsr = vcell * 0.0552
  vjsr = vcell * 0.0048
  vss = vcell * 0.02
  AF = Acap / F
  past = floor(time / stim_period) * stim_period
  i_Stim = {stim_amplitude if time - past >= stim_offset and time - past <= stim_offset + stim_duration; otherwise 0}
  caiont = ICaL + ICab + IpCa - 2 * INaCa
  naiont = INa + 3 * INaCa + 3 * INaK + INal
  kiont = IKr + IKs + IK1 + IKp - 2 * INaK + Ito + 0.5 * i_Stim
  clont = IClb + Ito2 + 0.5 * i_Stim
  d(V)/dtime = -(naiont + kiont + caiont + clont)
Component INa
  values: GNa = 8.25 mS per uF, H = 0.997655, m = 0.000382187, J = 0.998157
  gNa = GNa * m * m * m * H * J
  INa = gNa * (V - ENa)
  ah = {0 if V >= -40; otherwise 0.135 * exp((80 + V) / (-6.8))}
  aj = {0 if V >= -40; otherwise ((-127140) * exp(0.2444 * V) - 3.474e-05 * exp((-0.04391) * V)) * 1 * (V + 37.78) / (1 + exp(0.311 * (V + 79.23)))}
  bh = {1 / (0.13 * (1 + exp((V + 10.66) / (-11.1)))) if V >= -40; otherwise 3.56 * exp(0.079 * V) + 310000 * exp(0.35 * V)}
  bj = {0.3 * exp((-2.535e-07) * V) / (1 + exp((-0.1) * (V + 32))) if V >= -40; otherwise 0.1212 * exp((-0.01052) * V) / (1 + exp((-0.1378) * (V + 40.14)))}
  am = 0.32 * 1 * (V + 47.13) / (1 - exp((-0.1) * (V + 47.13)))
  bm = 0.08 * exp((-V) / 11)
  d(H)/dtime = ah * (1 - H) - bh * H
  d(m)/dtime = am * (1 - m) - bm * m
  d(J)/dtime = aj * (1 - J) - bj * J
Component ICaL
  values: d = 5.38068e-07, dp = 8.99805, f = 0.999987, fca = 0.961568, fca2 = 0.854262, f2 = 0.989082, pca = 0.000243 L per F ms, gacai = 1, gacao = 0.341, tau_pow_calcium = 10 ms
  ibarca = {pca * 2 * F * (gacai * Ca_ss - gacao * Ca_o + 0.5 * (gacai * Ca_ss + gacao * Ca_o) * 2 * FonRT * (V - 15)) if 15 - 1e-06 < V and V < 15 + 1e-06; otherwise pca * 4 * (V - 15) * F * FonRT * (gacai * Ca_ss * exp(2 * (V - 15) * FonRT) - gacao * Ca_o) / (exp(2 * (V - 15) * FonRT) - 1)}
  ICaL = d^dp * f * f2 * fca * fca2 * ibarca
  dss = 1 / (1 + exp((-(V - 4)) / 6.74))
  taud = 0.59 + 0.8 * exp(0.052 * (V + 13)) / (1 + exp(0.132 * (V + 13)))
  fss = 0.7 / (1 + exp((V + 17.12) / 7)) + 0.3
  f2ss = 0.77 / (1 + exp((V + 17.12) / 7)) + 0.23
  tauf = 1 / (0.2411 * exp(-(0.045 * (V - 9.6914))^2) + 0.0529)
  tauf2 = 1 / (0.0423 * exp(-(0.059 * (V - 18.5726))^2) + 0.0054)
  dpss = 9 - 8 / (1 + exp((-(V + 65)) / 3.4))
  fcass = 0.3 / (1 - ICaL / 0.05) + 0.55 / (1 + Ca_ss / 0.003) + 0.15
  fca2ss = 1 / (1 - ICaL / 0.01)
  taufca = 10 * CaMKactive / (0.15 + CaMKactive) + 1 / (1 + Ca_ss / 0.003) + 0.5
  taufca2 = 300 / (1 + exp((-ICaL - 0.175) / 0.04)) + 125
  d(d)/dtime = (dss - d) / taud
  d(dp)/dtime = (dpss - dp) / tau_pow_calcium
  d(f)/dtime = (fss - f) / tauf
  d(f2)/dtime = (f2ss - f2) / tauf2
  d(fca)/dtime = (fcass - fca) / taufca
  d(fca2)/dtime = (fca2ss - fca2) / taufca2
Component IK1
  values: GK1 = 0.5 mS per uF
  ak1 = 1.02 / (1 + exp(0.2385 * (V - EK - 59.215)))
  bk1 = (0.49124 * exp(0.08032 * (V - EK + 5.476)) + 1 * exp(0.06175 * (V - EK - 594.31))) / (1 + exp((-0.5143) * (V - EK + 4.753)))
  IK1 = GK1 * sqrt(K_o / 4) * ak1 / (ak1 + bk1) * (V - EK)
Component IKr
  values: GKrMax = 0.0138542 mS per uF, xr = 0.255982
  gkr = GKrMax * sqrt(K_o / 4)
  r = 1 / (1 + 2.5 * exp(0.1 * (V + 28)))
  IKr = gkr * xr * r * (V - EK)
  xrss = 1 / (1 + exp(-2.182 - 0.1819 * V))
  tauxr = 43 + 1 / (exp(-5.495 + 0.1691 * V) + exp(-7.677 - 0.0128 * V))
  d(xr)/dtime = (xrss - xr) / tauxr
Component IKs
  values: gks_max = 0.00746925 mS per uF, xs1 = 0.0147449, xs2 = 0.0147505
  gks = gks_max * (1 + 0.6 / (1 + (3.8e-05 / Ca_i)^1.4))
  xss = 1 / (1 + exp((-(V - 10.5)) / 24.7))
  tauxs = {1 / (7.61e-05 / 9.97 * (1 + 0.5 * 9.97 * (V + 44.6)) + 0.00036 * (V - 0.55) / (exp(0.128 * (V - 0.55)) - 1)) if -44.6 - 1e-06 < V and V < -44.6 + 1e-06; 1 / (7.61e-05 * (V + 44.6) / (1 - exp((-9.97) * (V + 44.6))) + 0.00036 / 0.128 * (1 - 0.5 * 0.128 * (V - 0.55))) if 0.55 - 1e-06 < V and V < 0.55 + 1e-06; otherwise 1 / (7.61e-05 * (V + 44.6) / (1 - exp((-9.97) * (V + 44.6))) + 0.00036 * (V - 0.55) / (exp(0.128 * (V - 0.55)) - 1))}
  IKs = gks * xs1 * xs2 * (V - EKs)
  d(xs1)/dtime = (xss - xs1) / tauxs
  d(xs2)/dtime = (xss - xs2) / tauxs / 2
Component Ito
  values: gitodv = 0.1805 mS per uF, ydv = 0.00894975, ydv2 = 0.999992, zdv = 0.787997, Cto = 300 mV
  rv = {exp(V / Cto) if V <= 0; otherwise 1}
  ay = 25 * exp((V - 40) / 25) / (1 + exp((V - 40) / 25))
  by = 25 * exp((-(V + 90)) / 25) / (1 + exp((-(V + 90)) / 25))
  ay2 = 0.03 / (1 + exp((V + 60) / 5))
  by2 = 0.2 * exp((V + 25) / 5) / (1 + exp((V + 25) / 5))
  ay3 = 0.00225 / (1 + exp((V + 60) / 5))
  by3 = 0.1 * exp((V + 25) / 5) / (1 + exp((V + 25) / 5))
  Ito = gitodv * ydv^3 * ydv2 * zdv * rv * (V - EK)
  d(ydv)/dtime = ay * (1 - ydv) - by * ydv
  d(ydv2)/dtime = ay2 * (1 - ydv2) - by2 * ydv2
  d(zdv)/dtime = ay3 * (1 - zdv) - by3 * zdv
Component INaK
  values: kmnai = 10 mM, kmko = 1.5 mM, ibarnak = 0.61875 uA per uF
  sigma = (exp(Na_o / 67.3) - 1) / 7
  fnak = 1 / (1 + 0.1245 * exp((-0.1) * V * FonRT) + 0.0365 * sigma * exp((-V) * FonRT))
  INaK = ibarnak * fnak * 1 / (1 + (kmnai / Na_i)^2) * K_o / (K_o + kmko)
Component INaCa
  values: KmCa = 0.000125 mM, NCXmax = 5.85 uA per uF, ksat = 0.27, eta = 0.35, KmNai = 12.3 mM, KmNao = 87.5 mM, KmCai = 0.0036 mM, KmCao = 1.3 mM
  ca_i_NaCa = 1.5 * Ca_i
  allo = 1 / (1 + (KmCa / ca_i_NaCa)^2)
  num = Na_i^3 * Ca_o * exp(eta * V * FonRT) - Na_o^3 * ca_i_NaCa * exp((eta - 1) * V * FonRT)
  denom1 = 1 + ksat * exp((eta - 1) * V * FonRT)
  denom2 = KmCao * Na_i^3 + KmNao^3 * ca_i_NaCa + KmNai^3 * Ca_o * (1 + ca_i_NaCa / KmCai)
  denom3 = KmCai * Na_o^3 * (1 + (Na_i / KmNai)^3) + Na_i^3 * Ca_o + Na_o^3 * ca_i_NaCa
  INaCa = NCXmax * allo * num / (denom1 * (denom2 + denom3))
Component IKp
  values: GKp = 0.00276 mS per uF
  IKp = GKp * (V - EK) / (1 + exp((7.488 - V) / 5.98))
Component IpCa
  values: ibarpca = 0.0575 uA per uF, kmpca = 0.0005 mM
  IpCa = ibarpca * Ca_i / (kmpca + Ca_i)
Component ICab
  values: GCab = 7.98034e-07 L per F ms
  ICab = {0.5 * GCab * F * (Ca_i - 0.341 * Ca_o + 0.5 * (Ca_i + 0.341 * Ca_o) * 2 * V * FonRT) if 0 - 1e-06 < V and V < 0 + 1e-06; otherwise GCab * V * F * FonRT * (Ca_i * exp(2 * V * FonRT) - 0.341 * Ca_o) / (exp(2 * V * FonRT) - 1)}
Component Ito2
  values: PCl = 4e-07 L per F ms, AA = 0.00149692, Kmto2 = 0.1502 mM
  Ito2_max = {PCl * F * (Cl_o - Cl_i + 0.5 * (Cl_o + Cl_i) * FonRT * V) if 0 - 1e-06 < V and V < 0 + 1e-06; otherwise PCl * V * F * FonRT * (Cl_i - Cl_o * exp(V * FonRT)) / (1 - exp(V * FonRT))}
  AAss = 1 / (1 + Kmto2 / Ca_ss)
  Ito2 = Ito2_max * AA
  d(AA)/dtime = (AAss - AA) / 1
Component IClb
  values: GClb = 0.000225 mS per uF
  IClb = GClb * (V - ECl)
Component INal
  values: GNaL = 0.011 mS per uF, mL = 0.000382187, hL = 0.48813
  INal = GNaL * mL^3 * hL * (V - ENa)
  amL = {3.2 * (1 + 0.5 * 0.1 * (V + 47.13)) if -47.13 - 1e-06 < V and V < -47.13 + 1e-06; otherwise 0.32 * 1 * (V + 47.13) / (1 - exp((-0.1) * (V + 47.13)))}
  bmL = 0.08 * exp((-V) / 11)
  hLss = 1 / (1 + exp((V + 91) / 6.1))
  d(mL)/dtime = amL * (1 - mL) - bmL * mL
  d(hL)/dtime = (hLss - hL) / 600
Component reversal_potentials
  values: prnak = 0.01833
  ENa = ln(Na_o / Na_i) / FonRT
  EK = ln(K_o / K_i) / FonRT
  EKs = ln((K_o + prnak * Na_o) / (K_i + prnak * Na_i)) / FonRT
  ECl = (-ln(Cl_o / Cl_i)) / FonRT
Component Irel
  values: dtau_rel_max = 10 ms, CaMK0 = 0.05, Km = 0.0015 mM, KmCaMK = 0.15, CaMKtrap = 0.0971591, ro = -1.07544e-32, ri = 0.716605
  CaMKbound = CaMK0 * (1 - CaMKtrap) / (1 + Km / Ca_ss)
  CaMKactive = CaMKbound + CaMKtrap
  Grel = 3000 * vg
  vg = 1 / (1 + exp((ibarca + 13) / 5))
  cafac = 1 / (1 + exp((ICaL + 0.05) / 0.015))
  dro_inf = Ca_jsr^1.9 / (Ca_jsr^1.9 + (49.28 * Ca_ss / (Ca_ss + 0.0028))^1.9)
  dtau_rel = dtau_rel_max * CaMKactive / (KmCaMK + CaMKactive)
  ross = dro_inf / ((1 / ICaL)^2 + 1)
  riss = 1 / (1 + exp((Ca_ss - 0.0004 + 0.002 * cafac) / 2.5e-05))
  tauri = 3 + dtau_rel + (350 - dtau_rel) / (1 + exp((Ca_ss - 0.003 + 0.003 * cafac) / 0.0002))
  irelcicr = Grel * ro * ri * (Ca_jsr - Ca_ss)
  d(ro)/dtime = (ross - ro) / 3
  d(ri)/dtime = (riss - ri) / tauri
  d(CaMKtrap)/dtime = 0.05 * CaMKactive * (CaMKactive - CaMKtrap) - 0.00068 * CaMKtrap
Component Iup_Ileak
  values: dKmPLBmax = 0.00017 mM, dJupmax = 0.75, iupmax = 0.004375 mM per ms, Kmup = 0.00092 mM, nsrmax = 15 mM
  dKmPLB = dKmPLBmax * CaMKactive / (KmCaMK + CaMKactive)
  dJup = dJupmax * CaMKactive / (KmCaMK + CaMKactive)
  iup = (dJup + 1) * iupmax * Ca_i / (Ca_i + Kmup - dKmPLB)
  ileak = iupmax * Ca_nsr / nsrmax
Component Idiff_Itr
  idiff = (Ca_ss - Ca_i) / 0.2
  itr = (Ca_nsr - Ca_jsr) / 120
Component Na
  values: Na_i = 17.9964 mM, CTNaClmax = 9.8443e-06 mM per ms
  CTNaCl = CTNaClmax * (ENa - ECl)^4 / ((ENa - ECl)^4 + 87.8251^4)
  d(Na_i)/dtime = (-naiont) * AF / vmyo + CTNaCl
Component K
  values: K_i = 134.556 mM, CTKClmax = 7.0756e-06 mM per ms
  CTKCl = CTKClmax * (EK - ECl) / (EK - ECl + 87.8251)
  d(K_i)/dtime = (-kiont) * AF / vmyo + CTKCl
Component Cl
  values: Cl_i = 20.1544 mM
  d(Cl_i)/dtime = clont * AF / vmyo + CTNaCl + CTKCl
Component Ca
  values: Ca_i = 0.000223768 mM, Ca_jsr = 4.12706 mM, Ca_nsr = 4.14835 mM, Ca_ss = 0.000225131 mM, kmt = 0.0005 mM, kmc = 0.00238 mM, tbar = 0.07 mM, cbar = 0.05 mM, kmcsqn = 0.8 mM, csqnbar = 10 mM, BSRmax = 0.047 mM, KmBSR = 0.00087 mM, BSLmax = 1.124 mM, KmBSL = 0.0087 mM
  d(Ca_i)/dtime = bmyo * ((-(ICab + IpCa - 2 * INaCa)) * AF / (vmyo * 2) + (ileak - iup) * vnsr / vmyo + idiff * vss / vmyo)
  d(Ca_ss)/dtime = bss * ((-ICaL) * AF / (vss * 2) + irelcicr * vjsr / vss - idiff)
  d(Ca_nsr)/dtime = iup - itr * vjsr / vnsr - ileak
  d(Ca_jsr)/dtime = bcsqn * (itr - irelcicr)
  bcsqn = 1 / (1 + kmcsqn * csqnbar / (Ca_jsr + kmcsqn)^2)
  bmyo = 1 / (1 + cbar * kmc / (Ca_i + kmc)^2 + kmt * tbar / (Ca_i + kmt)^2)
  bss = 1 / (1 + BSRmax * KmBSR / (KmBSR + Ca_ss)^2 + BSLmax * KmBSL / (KmBSL + Ca_ss)^2)